sesamex
Mus musculus, Comparative Toxicogenomics Database, MeSH C100180

Sesamex results in increased expression of protein:
- Cyp1a1 (PMID 8722114)

Sesamex results in increased expression of mRNA:
- Cyp1a2 (PMID 8722114)
